IL12B+IL23A
Organism: Homo sapiens

Receptors in cell-cell communication lists:
1. IL12RB1+IL23R: listed by CellChatDB (via LIANA), CellPhoneDB (via LIANA), CellPhoneDB v5, Cellinker (via LIANA), ICELLNET (via LIANA), ICELLNET v2, LIANA consensus, OmniPath ligrecextra; Signaling by Interleukin; ligand-receptor; Cytokine: type 1; PMID 12023369, 11114383
2. IL23R+IL12RB1: listed by CellChatDB v2; IL12 signalling; secreted signaling; PMID 11114383